A compound

Properties
* Formula: C9H18NO8P
* Exact mass: 299.0770
* Mol weight: 299.21

Reactions
* ATP + Pantothenate <=> ADP + this compound (R03018, EC 2.7.1.33)
* ATP + this compound + L-Cysteine <=> AMP + Diphosphate + (R)-4'-Phosphopantothenoyl-L-cysteine (R04230, EC 6.3.2.51)
* CTP + this compound + L-Cysteine <=> CMP + Diphosphate + (R)-4'-Phosphopantothenoyl-L-cysteine (R04231, EC 6.3.2.5)
* ATP + (R)-4-Phosphopantoate + beta-Alanine <=> AMP + Diphosphate + this compound (R09379, EC 6.3.2.36)

Pathways
* beta-Alanine metabolism (map00410)
* Pantothenate and CoA biosynthesis (map00770)
* Metabolic pathways (map01100)
* Biosynthesis of cofactors (map01240)

Modules
* Coenzyme A biosynthesis, pantothenate => CoA (M00120)
* Coenzyme A biosynthesis, archaea, 2-oxoisovalerate => 4-phosphopantoate => CoA (M00914)

The compound described above: D-4'-Phosphopantothenate
KEGG compound C03492
Also called: (R)-4'-Phosphopantothenate

Cross-references
* PubChem: 6304
* ChEBI: 15905
* KNApSAcK: C00019685
* PDB-CCD: PAZ[PDBj]
* NIKKAJI: J1.877.906D
